Strontium
Rattus norvegicus, Comparative Toxicogenomics Database, MeSH D013324

Effects on cell and tissue processes:
- Calcium affects the reaction [Norepinephrine inhibits the reaction [Strontium results in increased histamine secretion mediated by immunoglobulin]], in Mast Cells (PMID 6170595)
- Norepinephrine inhibits the reaction [Strontium results in increased histamine secretion mediated by immunoglobulin], in Mast Cells (PMID 6170595)
- Strontium results in increased histamine secretion mediated by immunoglobulin, in Mast Cells (PMID 6170595)
- [Vitamin D deficiency affects metal ion homeostasis] which results in increased uptake of Strontium, in Bone and Bones (PMID 25080182)
